Possible Homo sapiens genes, matched automatically to the figure's text: TLR4, MYD88, TRAF2, IRAK4, IRAK1, TRAF6, TRAF3, FADD, TRADD, TAB1, TAB2, TBK1, IRF3

Caption: Activation of the NF‐κB signaling pathway in macrophages. Activation of NF‐κB in macrophages is mainly associated with pro‐inflammatory cytokines such as TNF‐α, or recognition of microbial products by TLRs. These ligand–receptor interactions converge on IKK activation through diverse upstream signaling pathways. The IKK complex, consisting of IKKα, IKKβ, and IKKγ, can degrade IκB and thereby activate NF‐κB. Activated NF‐κB mediates the expression of a series of pro‐inflammatory cytokine and chemokine genes. In addition, TLR4 can mediate type I interferon expression by activating IRF3 through TRIF, and TNF‐α mediates caspase‐3‐dependent apoptosis by activating FADD through TNFR1. Abbreviations: TLR, Toll‐like receptor; MyD88, myeloid differentiation primary‐response protein 88; TRIF, TIR domain‐containing adaptor protein inducing IFN‐β; IRAK, IL‐1R‐associated kinase; TRAF, tumor‐necrosis factor (TNF)‐receptor‐associated factor; TAK, transforming‐growth‐factor‐β‐activated kinase; TAB, TAK1‐binding protein 1; TBK, TRAF‐family‐member‐associated NF‐κB activator‐binding kinase 1; IKK, inhibitor of nuclear factor‐κB (IκB)‐kinase; SHP2, Src homology 2 (SH2) domain‐containg protein tyrosine phosphatase; RIP1, receptor‐interacting protein 1; IRF3, IFN‐regulatory factor 3; cIAP1/2, cellular inhibitors of apoptosis1/2; NIK, NF‐κB‐inducing kinase; TNF‐α, tumor necrosis factor‐α; TNFR, TNF receptor; TRADD, TNFR1‐associated death domain protein; FADD, Fas‐associated death domain; MAPK, mitogen‐activated protein kinases; IκB, inhibitor of nuclear factor‐κB; NF‐κB, nuclear factor kappa‐B. (Created with BioRender.com).
Paper: Signaling pathways in macrophages: molecular mechanisms and therapeutic targets. Ming Li, et al. MedComm (2020). 2023 Oct;4(5):e349. PMC10495745, F1
Pathway figure: Activation of the NF‐KB signaling pathway in macrophages
